Automatic matches of the figure's words to Homo sapiens gene names (unchecked): TG, ATF6, EIF2A, XBP1, TREH, MAL, ATF4

Caption: Effects of reduced temperature (Section 5.4) and chemical treatments (Section 6.1) on UPR activation. The UPR pathways are the same as shown in Figure 1. The PERK pathway is indicated in red, the IRE1 pathway is indicated in green, and the ATF6 pathway is indicated in blue. Activation of a UPR biomarker is indicated by a green arrow. Inhibition of a UPR biomarker is indicated by a blocked red line. The effects of temperature downshift are indicated as TDS. The effects of chemical treatments are shown using their respective abbreviations, which are as follows: 3-methyladenine (3-MA); baicalein (BAI); beta alanine (BALA); beta cyclodextrin (BCD); betaine (BET); BIP inducer X (BIX); thapsigargin (Tg); tunicamycin (Tm); valproic acid (VPA); yeast extract (YEX); copper sulfate (CuSO4); spermidine (SPD); trehalose (TREH); linoleic acid (LA); conjugated linoleic acid (CLA); mannose (MAN); cottonseed hydrolysate (CSH); maltose (MAL); maltodextrin (MD), sucrose (SUC); proteasome inhibitor MG132 (MG132); taurine (TAU), dimethyl sulfoxide (DMSO); hydrogen peroxide (H2O2); sodium butyrate (NaBu); cell cycle inhibitor (CCI); and rosmarinic acid (RA). * The use of TDS causes increases in HERPUD1 for rh-tPA [90] and decreases in HERPUD1 for EPO-Fc [92]. ** Sulaj et al. report downregulation of BIP and PDIA4 in response to Tm [56]. Figure created with BioRender.com
Paper: Recent Advances in Engineering the Unfolded Protein Response in Recombinant Chinese Hamster Ovary Cell Lines. Dyllan Rives, et al. Int J Mol Sci. 2025 Aug;26(15). PMC12346540, F3
Pathway figure: Reduced temperature (Section 5
